Automatic matches of the figure's words to Homo sapiens gene names (unchecked): SMAD2, SMAD3, SMAD4, SMAD7, ZEB1, PTEN, ZEB2, MMP1

Caption: MiRNA regulation of skin fibrosis in epithelial and fibroblast cells. MiRNA-21 and miRNA-200 modulate skin fibrosis by interacting with transforming growth factor (TGF)-beta signaling to regulate the transition of the epithelial cell into fibroblast cell (epithelial-to-mesenchymal transition or transformation, or EMT). MiRNA-200 inhibits PTEN to promote EMT. MiRNA-200 inhibits the transcription factors, Zeb1 and Zeb2, to antagonize EMT; miRNA-200 is also suggested to inhibit TGF-beta directly. Transforming growth factor (TGF)-beta interacts with the type I (BR1) and type II (BR2) receptors, leading to activation of intracellular Smad2 and Smad3. Smad2 and Smad3 form a complex with Smad4 and regulate the expression of collagen. Smad7 is a recognized antagonist of TGF-beta profibrotic effects. Various miRNAs modulate skin fibrosis by regulating the TGF-beta signaling pathway, directly regulating collagen synthesis and degradation, and modulating fibroblast proliferation.MMP, matrix metalloproteinase; MAPK, mitogen activated protein kinase; ERK, extracellular receptor kinase
Paper: The Role of MicroRNAs in Skin Fibrosis. Olubukola Babalola, et al. Arch Dermatol Res. ;305(9):763-776. PMC3979452, Fig. 4
Pathway figure: MiRNA regulation of skin fibrosis in epithelial and fibroblast cells
